Category: Wild-type colon samples
Organism: Homo sapiens
Source: UniProt tissue, tissue

Members (3):
FAM98A, FAM98B, PRMT1